larixyl acetate
Type: synthetic organic

Targets:
TRPC6 [TRPC6] (channel blocker, inhibition; pIC50 7.0; human; PMID 26500253)
TRPC7 [TRPC7] (channel blocker, inhibition; pIC50 6.3; human; PMID 26500253)